NAD+ + 3,4-Dihydroxy-phenyl-acetaldehyde + H2O = NADH + 3,4-Dihydroxy-phenyl-acetic acid ( Tyrosine metabolism )

Organism: Homo sapiens
Source: INOH (Pathway Commons 12) MI0036849

Steps:

(1) Oxidation/reduction
Reaction: 3,4-Dihydroxy-phenyl-acetaldehyde + NAD+ + H2O <=> 3,4-Dihydroxy-phenyl-acetic acid + NADH
Compartment: cell
Enzyme or catalyst: ALDH3B1 | ALDH1A3 | ALDH3A1 | ALDH3B2

Participating genes (4): ALDH1A3, ALDH3A1, ALDH3B1, ALDH3B2